PYRIMIDINE SYNTHESIS in Cricetulus griseus
Subsystem of iCHOv1, a genome-scale metabolic model of Cricetulus griseus. It holds 17 reactions and 11 genes.

1. Carbamoyl-phosphate synthase (glutamine-hydrolysing) (CBPS), EC 6.3.5.5
   2 ATP + L-Glutamine + H2O + Bicarbonate → 2 ADP + Carbamoyl phosphate + L-Glutamate + 2 H+ + Phosphate  (cytosol)
   Genes: Cad

2. Aspartate carbamoyltransferase (ASPCT), EC 2.1.3.2
   L-Aspartate + Carbamoyl phosphate ⇌ N-Carbamoyl-L-aspartate + H+ + Phosphate  (cytosol)
   Genes: Cad

3. Dihydroorotase (DHORTS), EC 3.5.2.3
   (S)-Dihydroorotate + H2O ⇌ N-Carbamoyl-L-aspartate + H+  (cytosol)
   Genes: Cad

4. CTP synthase (glutamine) (CTPS2), EC 6.3.4.2
   ATP + L-Glutamine + H2O + UTP → ADP + CTP + L-Glutamate + 2 H+ + Phosphate  (cytosol)
   Genes: Ctps2 or Ctps1

5. Dihydoorotic acid dehydrogenase (quinone10) (DHORD9)
   (S)-Dihydroorotate [cytosol] + Ubiquinone-10 [mitochondria] → Orotate [cytosol] + Ubiquinol-10 [mitochondria]
   Genes: Dhodh

6. Orotate phosphoribosyltransferase (ORPT), EC 2.4.2.10
   Orotidine 5'-phosphate + Diphosphate ⇌ Orotate + 5-Phospho-alpha-D-ribose 1-diphosphate  (cytosol)
   Genes: Umps

7. DTMP kinase in mitochondria (DTMPKm), EC 2.7.4.13, 2.7.4.12, 2.7.4.9
   ATP + DTMP → ADP + DTDP  (mitochondria)

8. DTMP Kinase (RE0452M)
   DATP + DTMP ⇌ DADP + DTDP  (mitochondria)

9. Nucleoside-Diphosphate Kinase (RE0453M)
   DATP + DTDP ⇌ DADP + DTTP  (mitochondria)
   Genes: Nme4

10. Orotidine-5'-phosphate decarboxylase (OMPDC), EC 4.1.1.23
   H+ + Orotidine 5'-phosphate → CO2 + UMP  (cytosol)
   Genes: Umps

11. RE0452 (RE0452N)
   DATP + DTMP ⇌ DADP + DTDP  (nucleus)

12. Nucleoside-Diphosphate Kinase (RE0453N)
   DATP + DTDP ⇌ DADP + DTTP  (nucleus)
   Genes: LOC100765627 or LOC100765914

13. Nucleoside-Diphosphate Kinase (RE0453C)
   DATP + DTDP ⇌ DADP + DTTP  (cytosol)

14. Thymidine Kinase (RE1530C)
   DGTP + Deoxyuridine ⇌ DGDP + DUMP + H+  (cytosol)

15. Thymidine Kinase (RE1530M)
   DGTP + Deoxyuridine → DGDP + DUMP + H+  (mitochondria)
   Genes: Tk2

16. RE2954 (PYK6)
   DTDP + H+ + Phosphoenolpyruvate → DTTP + Pyruvate  (cytosol)

17. Uridine kinase  ATPUridine (URIK1), EC 2.7.1.48, 2.7.1.213
   ATP + Uridine → ADP + H+ + UMP  (cytosol)
   Genes: Uck1 or Uck2

Genes: Cad, Ctps2, Ctps1, Dhodh, Umps, Nme4, LOC100765627, LOC100765914, Tk2, Uck1, Uck2